SBML model, repository matthiaskoenig/sbmlutils: Dextormethorphan (DEX) body model

Dextormethorphan (DEX) body model
The content of this model has been carefully created in a manual research effort. This file has been created by Matthias König using sbmlutils. For questions contact [e-mail removed].
Copyright © 2021 Matthias König.
This work is licensed under a Creative Commons Attribution 4.0 International License.
Redistribution and use of any part of this model, with or without modification, are permitted provided that the following conditions are met:
Redistributions of this SBML file must retain the above copyright notice, this list of conditions and the following disclaimer.
Redistributions in a different form must reproduce the above copyright notice, this list of conditions and the following disclaimer in the documentation and/or other materials provided with the distribution.

Compartments: rest of body (size 1) FMA:62955, NCIT:C14250; gut (size 1) FMA:45615, BTO:0000545; kidney (size 1) FMA:7203, BTO:0000671; liver (size 1) FMA:7197, BTO:0000759; lung (size 1) FMA:7195, BTO:0000763; spleen (size 1) FMA:7196, NCIT:C12432; pancreas (size 1) FMA:7198, NCIT:C12393; venous blood (size 1) BTO:0000131, NCIT:C13356; arterial blood (size 1) BTO:0000131, NCIT:C13356; urine (size 1) FMA:12274, NCIT:C13283; feces (size 1) FMA:64183, NCIT:C13234; portal plasma (size 1) BTO:0000131, NCIT:C13356; hepatic venous plasma (size 1) BTO:0000131, NCIT:C13356; gu tissue (size 1) FMA:45732, NCIT:C74601; gu plasma (size 1) NCIT:C13356, BTO:0000131; ki tissue (size 1) FMA:45732, NCIT:C74601; ki plasma (size 1) NCIT:C13356, BTO:0000131; li tissue (size 1) FMA:45732, NCIT:C74601; li plasma (size 1) NCIT:C13356, BTO:0000131; lu tissue (size 1) FMA:45732, NCIT:C74601; lu plasma (size 1) NCIT:C13356, BTO:0000131; pa tissue (size 1) FMA:45732, NCIT:C74601; pa plasma (size 1) NCIT:C13356, BTO:0000131; sp tissue (size 1) FMA:45732, NCIT:C74601; sp plasma (size 1) NCIT:C13356, BTO:0000131; re tissue (size 1) FMA:45732, NCIT:C74601; re plasma (size 1) NCIT:C13356, BTO:0000131; plasma membrane (size nan) NCIT:C13735, FMA:63841; plasma membrane (size nan) NCIT:C13735, FMA:63841; plasma membrane (size nan) NCIT:C13735, FMA:63841

Species
- dextormethorphan (gut) [gu plasma]: symbol Cgu_plasma_dex; initial 0; CHEBI:4470; NCIT:C62022
- dextormethorphan (kidney): symbol Cki_plasma_dex; in ki plasma; initial 0; CHEBI:4470; NCIT:C62022
- dextormethorphan (liver) [li plasma]: symbol Cli_plasma_dex; initial 0; CHEBI:4470; NCIT:C62022
- dextormethorphan (lung): symbol Clu_plasma_dex; in lu plasma; initial 0; CHEBI:4470; NCIT:C62022
- dextormethorphan (pancreas): symbol Cpa_plasma_dex; in pa plasma; initial 0; CHEBI:4470; NCIT:C62022
- dextormethorphan (spleen): symbol Csp_plasma_dex; in sp plasma; initial 0; CHEBI:4470; NCIT:C62022
- dextormethorphan (rest): symbol Cre_plasma_dex; in re plasma; initial 0; CHEBI:4470; NCIT:C62022
- dextormethorphan (arterial blood): symbol Car_dex; in arterial blood; initial 0; CHEBI:4470; NCIT:C62022
- dextormethorphan (venous blood): symbol Cve_dex; in venous blood; initial 0; CHEBI:4470; NCIT:C62022
- dextormethorphan (portal vein): symbol Cpo_dex; in portal plasma; initial 0; CHEBI:4470; NCIT:C62022
- dextormethorphan (hepatic vein): symbol Chv_dex; in hepatic venous plasma; initial 0; CHEBI:4470; NCIT:C62022
- dextormethorphan (urine): symbol Aurine_dex; in urine; initial 0; CHEBI:4470; NCIT:C62022
- dextormethorphan (feces): symbol Afeces_dex; in feces; initial 0; CHEBI:4470; NCIT:C62022
- dextorphan (gut): symbol Cgu_plasma_dor; in gu plasma; initial 0; CHEBI:29133; NCIT:C171857
- dextorphan (kidney): symbol Cki_plasma_dor; in ki plasma; initial 0; CHEBI:29133; NCIT:C171857
- dextorphan (liver): symbol Cli_plasma_dor; in li plasma; initial 0; CHEBI:29133; NCIT:C171857
- dextorphan (lung): symbol Clu_plasma_dor; in lu plasma; initial 0; CHEBI:29133; NCIT:C171857
- dextorphan (pancreas): symbol Cpa_plasma_dor; in pa plasma; initial 0; CHEBI:29133; NCIT:C171857
- dextorphan (spleen): symbol Csp_plasma_dor; in sp plasma; initial 0; CHEBI:29133; NCIT:C171857
- dextorphan (rest): symbol Cre_plasma_dor; in re plasma; initial 0; CHEBI:29133; NCIT:C171857
- dextorphan (arterial blood): symbol Car_dor; in arterial blood; initial 0; CHEBI:29133; NCIT:C171857
- dextorphan (venous blood): symbol Cve_dor; in venous blood; initial 0; CHEBI:29133; NCIT:C171857
- dextorphan (portal vein): symbol Cpo_dor; in portal plasma; initial 0; CHEBI:29133; NCIT:C171857
- dextorphan (hepatic vein): symbol Chv_dor; in hepatic venous plasma; initial 0; CHEBI:29133; NCIT:C171857
- dextorphan (urine): symbol Aurine_dor; in urine; initial 0; CHEBI:29133; NCIT:C171857
- dextormethorphan (gut) [gut]: symbol Cgu_tissue_dex; initial 0
- quinidine: symbol LI__qui_ext; in li plasma; initial 0; fixed; CHEBI:28593; NCIT:C793
- dextormethorphan (liver) [li tissue]: symbol LI__dex; initial 0; CHEBI:4470; NCIT:C62022
- dextrorphan (liver): symbol LI__dor; in li tissue; initial 0; CHEBI:29133; NCIT:C171857

Reactions
1. iv dextormethorphan: (nothing) => dextormethorphan (venous blood)
   rate = Ki_dex * IVDOSE_dex / Mr_dex
   NCIT:C38276
2. absorption dextormethorphan: (nothing) => dextormethorphan (gut) [gut]
   rate = Ka_abs_dex / 60 * GUTDOSE_dex / Mr_dex
3. excretion dextormethorphan: (nothing) => dextormethorphan (feces)
   rate = (1 - F_dex) * dissolution_dex
4. inflow gut dextormethorphan: dextormethorphan (arterial blood) => dextormethorphan (gut) [gu plasma]
   rate = Qgu * Car_dex
5. outflow gut dextormethorphan: dextormethorphan (gut) [gu plasma] => dextormethorphan (portal vein)
   rate = Qgu * Cgu_plasma_dex * BP_dex
6. inflow kidney dextormethorphan: dextormethorphan (arterial blood) => dextormethorphan (kidney)
   rate = Qki * Car_dex
7. outflow kidney dextormethorphan: dextormethorphan (kidney) => dextormethorphan (venous blood)
   rate = Qki * Cki_plasma_dex * BP_dex
8. inflow liver dextormethorphan: dextormethorphan (arterial blood) => dextormethorphan (liver) [li plasma]
   rate = Qha * Car_dex
9. outflow po dextormethorphan: dextormethorphan (portal vein) => dextormethorphan (liver) [li plasma]
   rate = Qpo * Cpo_dex * BP_dex
10. outflow liver dextormethorphan: dextormethorphan (liver) [li plasma] => dextormethorphan (hepatic vein)
   rate = Qh * Cli_plasma_dex * BP_dex
11. outflow hepatic vein dextormethorphan: dextormethorphan (hepatic vein) => dextormethorphan (venous blood)
   rate = Qh * Chv_dex * BP_dex
12. inflow lung dextormethorphan: dextormethorphan (venous blood) => dextormethorphan (lung)
   rate = Qlu * Cve_dex
13. outflow lung dextormethorphan: dextormethorphan (lung) => dextormethorphan (arterial blood)
   rate = Qlu * Clu_plasma_dex * BP_dex
14. inflow pancreas dextormethorphan: dextormethorphan (arterial blood) => dextormethorphan (pancreas)
   rate = Qpa * Car_dex
15. outflow pancreas dextormethorphan: dextormethorphan (pancreas) => dextormethorphan (portal vein)
   rate = Qpa * Cpa_plasma_dex * BP_dex
16. inflow spleen dextormethorphan: dextormethorphan (arterial blood) => dextormethorphan (spleen)
   rate = Qsp * Car_dex
17. outflow spleen dextormethorphan: dextormethorphan (spleen) => dextormethorphan (portal vein)
   rate = Qsp * Csp_plasma_dex * BP_dex
18. inflow rest dextormethorphan: dextormethorphan (arterial blood) => dextormethorphan (rest)
   rate = Qre * Car_dex
19. outflow rest dextormethorphan: dextormethorphan (rest) => dextormethorphan (venous blood)
   rate = Qre * Cre_plasma_dex * BP_dex
20. inflow gut dextorphan: dextorphan (arterial blood) => dextorphan (gut)
   rate = Qgu * Car_dor
21. outflow gut dextorphan: dextorphan (gut) => dextorphan (portal vein)
   rate = Qgu * Cgu_plasma_dor * BP_dor
22. inflow kidney dextorphan: dextorphan (arterial blood) => dextorphan (kidney)
   rate = Qki * Car_dor
23. outflow kidney dextorphan: dextorphan (kidney) => dextorphan (venous blood)
   rate = Qki * Cki_plasma_dor * BP_dor
24. inflow liver dextorphan: dextorphan (arterial blood) => dextorphan (liver)
   rate = Qha * Car_dor
25. outflow po dextorphan: dextorphan (portal vein) => dextorphan (liver)
   rate = Qpo * Cpo_dor * BP_dor
26. outflow liver dextorphan: dextorphan (liver) => dextorphan (hepatic vein)
   rate = Qh * Cli_plasma_dor * BP_dor
27. outflow hepatic vein dextorphan: dextorphan (hepatic vein) => dextorphan (venous blood)
   rate = Qh * Chv_dor * BP_dor
28. inflow lung dextorphan: dextorphan (venous blood) => dextorphan (lung)
   rate = Qlu * Cve_dor
29. outflow lung dextorphan: dextorphan (lung) => dextorphan (arterial blood)
   rate = Qlu * Clu_plasma_dor * BP_dor
30. inflow pancreas dextorphan: dextorphan (arterial blood) => dextorphan (pancreas)
   rate = Qpa * Car_dor
31. outflow pancreas dextorphan: dextorphan (pancreas) => dextorphan (portal vein)
   rate = Qpa * Cpa_plasma_dor * BP_dor
32. inflow spleen dextorphan: dextorphan (arterial blood) => dextorphan (spleen)
   rate = Qsp * Car_dor
33. outflow spleen dextorphan: dextorphan (spleen) => dextorphan (portal vein)
   rate = Qsp * Csp_plasma_dor * BP_dor
34. inflow rest dextorphan: dextorphan (arterial blood) => dextorphan (rest)
   rate = Qre * Car_dor
35. outflow rest dextorphan: dextorphan (rest) => dextorphan (venous blood)
   rate = Qre * Cre_plasma_dor * BP_dor
36. DEX urinary excretion: dextormethorphan (kidney) => dextormethorphan (urine)
   rate = KI__DEXEX_k * Vki_tissue * Cki_plasma_dex
37. DOR excretion: dextorphan (kidney) => dextorphan (urine)
   rate = KI__DOREX_k * Vki_tissue * Cki_plasma_dor
38. DEX CYP2D6 (biochemical reaction): dextormethorphan (liver) [li tissue] => dextrorphan (liver)
   modifier: quinidine
   rate = LI__DEXCYP2D6_Vmax * Vli_tissue * LI__cyp2d6_activity / (1 + LI__qui_ext / LI__DEXCYP2D6_Ki_qui) * LI__dex / (LI__DEXCYP2D6_Km_dex + LI__dex)
39. DEX DEXCYP3A4 2 (biochemical reaction): dextormethorphan (liver) [li tissue] => dextrorphan (liver)
   rate = LI__DEXCYP3A4_Vmax_dor * Vli_tissue * LI__DEXCYP3A4_activity * LI__dex / (LI__DEXCYP3A4_Km_dex_dor + LI__dex)
   2021-09-08|janekg: CYP3A4 mediated conversion of DEX to DOR normally accounting for a low percentage of CYP3A4 conversion.
40. DEX CYP3A4 (biochemical reaction): dextormethorphan (liver) [li tissue] => (nothing)
   rate = DEXCYP3A4_Vmax * LI__DEXCYP3A4_activity * Vli_tissue * LI__dex / (DEXCYP3A4_Km_dex + LI__dex)
   CYP3A4 mediated conversion of DEX is responsible for the first-pass metabolism of DEX to MEM/MM3.
41. DEX import: dextormethorphan (liver) [li plasma] => dextormethorphan (liver) [li tissue]
   rate = LI__DEXCYP2D6_Vmax * LI__DEXIM_f * Vli_tissue * Cli_plasma_dex / (LI__DEXIM_Km_dex + Cli_plasma_dex)
42. DOR export: dextrorphan (liver) => dextorphan (liver)
   rate = LI__DEXCYP2D6_Vmax * LI__DOREX_f * Vli_tissue * LI__dor / (LI__DOREX_Km_dor + LI__dor)
43. DEX export: dextormethorphan (gut) [gut] => dextormethorphan (gut) [gu plasma]
   rate = DEXCYP3A4_Vmax * GU__DEXEX_f * Vgu_tissue * Cgu_tissue_dex / (GU__DEXEX_Km_dex + Cgu_tissue_dex)
   Vmax of export is defined relative to the CYP3A4_Vmax to ensure that the transport is fast relative to the absorption. This works because the CYP3A4_Vmax is on the same scale as the maximal absorption rate.
44. DEX CYP3A4 (biochemical reaction): dextormethorphan (gut) [gut] => (nothing)
   rate = DEXCYP3A4_Vmax * GU__DEXCYP3A4_activity * Vgu_tissue * Cgu_tissue_dex / (Cgu_tissue_dex + DEXCYP3A4_Km_dex)
   CYP3A4 mediated conversion of DEX is responsible for the first-pass metabolism of DEX, dextromethorphan (DEX) -[CYP3A4]-> 3-methoxymorphinan (MEM/MM3).First pass can occur in intestine and liver and both enzymes are modeled via the same parameters (Km, Vmax). CYP3A4 inhibition/activation can be implemented by changing the CYP3A4_activity, e.g., grapefruit juice selectively inhibits only the intestinal CYP3A4.

Rules and equations
- dex_dor_plasma = Cve_dex / Cve_dor
- dex_dor_urine = Aurine_dex / Aurine_dor
- FVre = 1 - (FVgu + FVki + FVli + FVlu + FVsp + FVpa + FVve + FVar)
- FQre = 1 - (FQki + FQh)
- BSA = 0.024265 * (BW / 1)^0.5378 * (HEIGHT / 1)^0.3964
- CO = BW * COBW + (HR - HRrest) * COHRI / 60
- QC = CO / 1000 * 60
- Vgu = BW * FVgu
- Vki = BW * FVki
- Vli = BW * FVli
- Vlu = BW * FVlu
- Vsp = BW * FVsp
- Vpa = BW * FVpa
- Vre = BW * FVre
- Vve = BW * FVve - FVve / (FVar + FVve) * BW * Fblood * (1 - FVve - FVar)
- Var = BW * FVar - FVar / (FVar + FVve) * BW * Fblood * (1 - FVve - FVar)
- Vpo = (1 - HCT) * (BW * FVpo - FVpo / (FVar + FVve + FVpo + FVhv) * BW * Fblood * (1 - (FVar + FVve + FVpo + FVhv)))
- Vhv = (1 - HCT) * (BW * FVhv - FVhv / (FVar + FVve + FVpo + FVhv) * BW * Fblood * (1 - (FVar + FVve + FVpo + FVhv)))
- Qgu = QC * FQgu
- Qki = QC * FQki
- Qh = QC * FQh
- Qha = Qh - Qgu - Qsp - Qpa
- Qlu = QC * FQlu
- Qsp = QC * FQsp
- Qpa = QC * FQpa
- Qre = QC * FQre
- Qpo = Qsp + Qpa + Qgu
- Vgu_tissue = Vgu * (1 - Fblood)
- Vgu_plasma = Vgu * Fblood * (1 - HCT)
- Vki_tissue = Vki * (1 - Fblood)
- Vki_plasma = Vki * Fblood * (1 - HCT)
- Vli_tissue = Vli * (1 - Fblood)
- Vli_plasma = Vli * Fblood * (1 - HCT)
- Vlu_tissue = Vlu * (1 - Fblood)
- Vlu_plasma = Vlu * Fblood * (1 - HCT)
- Vpa_tissue = Vpa * (1 - Fblood)
- Vpa_plasma = Vpa * Fblood * (1 - HCT)
- Vsp_tissue = Vsp * (1 - Fblood)
- Vsp_plasma = Vsp * Fblood * (1 - HCT)
- Vre_tissue = Vre * (1 - Fblood)
- Vre_plasma = Vre * Fblood * (1 - HCT)
- Ki_dex = 0.693 / ti_dex * 60
- Agu_plasma_dex = Cgu_plasma_dex * Vgu_plasma
- Cgu_free_dex = Cgu_plasma_dex * fup_dex
- Xgu_plasma_dex = Agu_plasma_dex * Mr_dex
- Mgu_plasma_dex = Agu_plasma_dex / Vgu_plasma * Mr_dex
- Aki_plasma_dex = Cki_plasma_dex * Vki_plasma
- Cki_free_dex = Cki_plasma_dex * fup_dex
- Xki_plasma_dex = Aki_plasma_dex * Mr_dex
- Mki_plasma_dex = Aki_plasma_dex / Vki_plasma * Mr_dex
- Ali_plasma_dex = Cli_plasma_dex * Vli_plasma
- Cli_free_dex = Cli_plasma_dex * fup_dex
- Xli_plasma_dex = Ali_plasma_dex * Mr_dex
- Mli_plasma_dex = Ali_plasma_dex / Vli_plasma * Mr_dex
- Alu_plasma_dex = Clu_plasma_dex * Vlu_plasma
- Clu_free_dex = Clu_plasma_dex * fup_dex
- Xlu_plasma_dex = Alu_plasma_dex * Mr_dex
- Mlu_plasma_dex = Alu_plasma_dex / Vlu_plasma * Mr_dex
- Apa_plasma_dex = Cpa_plasma_dex * Vpa_plasma
- Cpa_free_dex = Cpa_plasma_dex * fup_dex
- Xpa_plasma_dex = Apa_plasma_dex * Mr_dex
- Mpa_plasma_dex = Apa_plasma_dex / Vpa_plasma * Mr_dex
- Asp_plasma_dex = Csp_plasma_dex * Vsp_plasma
- Csp_free_dex = Csp_plasma_dex * fup_dex
- Xsp_plasma_dex = Asp_plasma_dex * Mr_dex
- Msp_plasma_dex = Asp_plasma_dex / Vsp_plasma * Mr_dex
- Are_plasma_dex = Cre_plasma_dex * Vre_plasma
- Cre_free_dex = Cre_plasma_dex * fup_dex
- Xre_plasma_dex = Are_plasma_dex * Mr_dex
- Mre_plasma_dex = Are_plasma_dex / Vre_plasma * Mr_dex
- Aar_dex = Car_dex * Var
- Xar_dex = Aar_dex * Mr_dex
- Mar_dex = Aar_dex / Var * Mr_dex
- Ave_dex = Cve_dex * Vve
- Xve_dex = Ave_dex * Mr_dex
- Mve_dex = Ave_dex / Vve * Mr_dex
- Apo_dex = Cpo_dex * Vpo
- Xpo_dex = Apo_dex * Mr_dex
- Mpo_dex = Apo_dex / Vpo * Mr_dex
- Ahv_dex = Chv_dex * Vhv
- Xhv_dex = Ahv_dex * Mr_dex
- Mhv_dex = Ahv_dex / Vhv * Mr_dex
- Xurine_dex = Aurine_dex * Mr_dex
- Xfeces_dex = Afeces_dex * Mr_dex
- Agu_plasma_dor = Cgu_plasma_dor * Vgu_plasma
- Cgu_free_dor = Cgu_plasma_dor * fup_dor
- Xgu_plasma_dor = Agu_plasma_dor * Mr_dor
- Mgu_plasma_dor = Agu_plasma_dor / Vgu_plasma * Mr_dor
- Aki_plasma_dor = Cki_plasma_dor * Vki_plasma
- Cki_free_dor = Cki_plasma_dor * fup_dor
- Xki_plasma_dor = Aki_plasma_dor * Mr_dor
- Mki_plasma_dor = Aki_plasma_dor / Vki_plasma * Mr_dor
- Ali_plasma_dor = Cli_plasma_dor * Vli_plasma
- Cli_free_dor = Cli_plasma_dor * fup_dor
- Xli_plasma_dor = Ali_plasma_dor * Mr_dor
- Mli_plasma_dor = Ali_plasma_dor / Vli_plasma * Mr_dor
- Alu_plasma_dor = Clu_plasma_dor * Vlu_plasma
- Clu_free_dor = Clu_plasma_dor * fup_dor
- Xlu_plasma_dor = Alu_plasma_dor * Mr_dor
- Mlu_plasma_dor = Alu_plasma_dor / Vlu_plasma * Mr_dor
- Apa_plasma_dor = Cpa_plasma_dor * Vpa_plasma
- Cpa_free_dor = Cpa_plasma_dor * fup_dor
- Xpa_plasma_dor = Apa_plasma_dor * Mr_dor
- Mpa_plasma_dor = Apa_plasma_dor / Vpa_plasma * Mr_dor
- Asp_plasma_dor = Csp_plasma_dor * Vsp_plasma
- Csp_free_dor = Csp_plasma_dor * fup_dor
- Xsp_plasma_dor = Asp_plasma_dor * Mr_dor
- Msp_plasma_dor = Asp_plasma_dor / Vsp_plasma * Mr_dor
- Are_plasma_dor = Cre_plasma_dor * Vre_plasma
- Cre_free_dor = Cre_plasma_dor * fup_dor
- Xre_plasma_dor = Are_plasma_dor * Mr_dor
- Mre_plasma_dor = Are_plasma_dor / Vre_plasma * Mr_dor
- Aar_dor = Car_dor * Var
- Xar_dor = Aar_dor * Mr_dor
- Mar_dor = Aar_dor / Var * Mr_dor
- Ave_dor = Cve_dor * Vve
- Xve_dor = Ave_dor * Mr_dor
- Mve_dor = Ave_dor / Vve * Mr_dor
- Apo_dor = Cpo_dor * Vpo
- Xpo_dor = Apo_dor * Mr_dor
- Mpo_dor = Apo_dor / Vpo * Mr_dor
- Ahv_dor = Chv_dor * Vhv
- Xhv_dor = Ahv_dor * Mr_dor
- Mhv_dor = Ahv_dor / Vhv * Mr_dor
- Xurine_dor = Aurine_dor * Mr_dor
- dissolution_dex = Ka_dis_dex / 60 * PODOSE_dex / Mr_dex
- d(PODOSE_dex)/dt = (-dissolution_dex) * Mr_dex
- d(GUTDOSE_dex)/dt = F_dex * dissolution_dex * Mr_dex - absorption_dex * Mr_dex
- d(IVDOSE_dex)/dt = (-iv_dex) * Mr_dex + Ri_dex
- d(cum_dose_dex)/dt = Ri_dex
- LI__cyp2d6_activity1 = {LI__cyp2d6_ac if LI__cyp2d6_allele1 = -1; LI__cyp2d6_a0 if LI__cyp2d6_allele1 = 0; LI__cyp2d6_a1 if LI__cyp2d6_allele1 = 1; LI__cyp2d6_a2 if LI__cyp2d6_allele1 = 2; LI__cyp2d6_a3 if LI__cyp2d6_allele1 = 3; LI__cyp2d6_a4 if LI__cyp2d6_allele1 = 4; LI__cyp2d6_a5 if LI__cyp2d6_allele1 = 5; LI__cyp2d6_a6 if LI__cyp2d6_allele1 = 6; LI__cyp2d6_a7 if LI__cyp2d6_allele1 = 7; LI__cyp2d6_a8 if LI__cyp2d6_allele1 = 8; LI__cyp2d6_a9 if LI__cyp2d6_allele1 = 9; LI__cyp2d6_a10 if LI__cyp2d6_allele1 = 10; LI__cyp2d6_a11 if LI__cyp2d6_allele1 = 11; LI__cyp2d6_a12 if LI__cyp2d6_allele1 = 12; LI__cyp2d6_a13 if LI__cyp2d6_allele1 = 13; LI__cyp2d6_a14 if LI__cyp2d6_allele1 = 14; LI__cyp2d6_a15 if LI__cyp2d6_allele1 = 15; LI__cyp2d6_a16 if LI__cyp2d6_allele1 = 16; LI__cyp2d6_a17 if LI__cyp2d6_allele1 = 17; LI__cyp2d6_a18 if LI__cyp2d6_allele1 = 18; LI__cyp2d6_a19 if LI__cyp2d6_allele1 = 19; LI__cyp2d6_a20 if LI__cyp2d6_allele1 = 20; LI__cyp2d6_a21 if LI__cyp2d6_allele1 = 21; LI__cyp2d6_a22 if LI__cyp2d6_allele1 = 22; LI__cyp2d6_a23 if LI__cyp2d6_allele1 = 23; LI__cyp2d6_a24 if LI__cyp2d6_allele1 = 24; LI__cyp2d6_a25 if LI__cyp2d6_allele1 = 25; LI__cyp2d6_a26 if LI__cyp2d6_allele1 = 26; LI__cyp2d6_a27 if LI__cyp2d6_allele1 = 27; LI__cyp2d6_a28 if LI__cyp2d6_allele1 = 28; LI__cyp2d6_a29 if LI__cyp2d6_allele1 = 29; LI__cyp2d6_a30 if LI__cyp2d6_allele1 = 30; LI__cyp2d6_a31 if LI__cyp2d6_allele1 = 31; LI__cyp2d6_a32 if LI__cyp2d6_allele1 = 32; LI__cyp2d6_a33 if LI__cyp2d6_allele1 = 33; LI__cyp2d6_a34 if LI__cyp2d6_allele1 = 34; LI__cyp2d6_a35 if LI__cyp2d6_allele1 = 35; LI__cyp2d6_a36 if LI__cyp2d6_allele1 = 36; LI__cyp2d6_a37 if LI__cyp2d6_allele1 = 37; LI__cyp2d6_a38 if LI__cyp2d6_allele1 = 38; LI__cyp2d6_a39 if LI__cyp2d6_allele1 = 39; LI__cyp2d6_a40 if LI__cyp2d6_allele1 = 40; LI__cyp2d6_a41 if LI__cyp2d6_allele1 = 41; LI__cyp2d6_a42 if LI__cyp2d6_allele1 = 42; LI__cyp2d6_a43 if LI__cyp2d6_allele1 = 43; LI__cyp2d6_a44 if LI__cyp2d6_allele1 = 44; LI__cyp2d6_a45 if LI__cyp2d6_allele1 = 45; LI__cyp2d6_a46 if LI__cyp2d6_allele1 = 46; LI__cyp2d6_a47 if LI__cyp2d6_allele1 = 47; LI__cyp2d6_a48 if LI__cyp2d6_allele1 = 48; LI__cyp2d6_a49 if LI__cyp2d6_allele1 = 49; LI__cyp2d6_a50 if LI__cyp2d6_allele1 = 50; LI__cyp2d6_a51 if LI__cyp2d6_allele1 = 51; LI__cyp2d6_a52 if LI__cyp2d6_allele1 = 52; LI__cyp2d6_a53 if LI__cyp2d6_allele1 = 53; LI__cyp2d6_a54 if LI__cyp2d6_allele1 = 54; LI__cyp2d6_a55 if LI__cyp2d6_allele1 = 55; LI__cyp2d6_a56 if LI__cyp2d6_allele1 = 56; LI__cyp2d6_a57 if LI__cyp2d6_allele1 = 57; LI__cyp2d6_a58 if LI__cyp2d6_allele1 = 58; LI__cyp2d6_a59 if LI__cyp2d6_allele1 = 59; LI__cyp2d6_a60 if LI__cyp2d6_allele1 = 60; LI__cyp2d6_a61 if LI__cyp2d6_allele1 = 61; LI__cyp2d6_a62 if LI__cyp2d6_allele1 = 62; LI__cyp2d6_a63 if LI__cyp2d6_allele1 = 63; LI__cyp2d6_a64 if LI__cyp2d6_allele1 = 64; LI__cyp2d6_a65 if LI__cyp2d6_allele1 = 65; LI__cyp2d6_a66 if LI__cyp2d6_allele1 = 66; LI__cyp2d6_a67 if LI__cyp2d6_allele1 = 67; LI__cyp2d6_a68 if LI__cyp2d6_allele1 = 68; LI__cyp2d6_a69 if LI__cyp2d6_allele1 = 69; LI__cyp2d6_a70 if LI__cyp2d6_allele1 = 70; LI__cyp2d6_a71 if LI__cyp2d6_allele1 = 71; LI__cyp2d6_a72 if LI__cyp2d6_allele1 = 72; LI__cyp2d6_a73 if LI__cyp2d6_allele1 = 73; LI__cyp2d6_a74 if LI__cyp2d6_allele1 = 74; LI__cyp2d6_a75 if LI__cyp2d6_allele1 = 75; LI__cyp2d6_a76 if LI__cyp2d6_allele1 = 76; LI__cyp2d6_a77 if LI__cyp2d6_allele1 = 77; LI__cyp2d6_a78 if LI__cyp2d6_allele1 = 78; LI__cyp2d6_a79 if LI__cyp2d6_allele1 = 79; LI__cyp2d6_a80 if LI__cyp2d6_allele1 = 80; LI__cyp2d6_a81 if LI__cyp2d6_allele1 = 81; LI__cyp2d6_a82 if LI__cyp2d6_allele1 = 82; LI__cyp2d6_a83 if LI__cyp2d6_allele1 = 83; LI__cyp2d6_a84 if LI__cyp2d6_allele1 = 84; otherwise LI__cyp2d6_ac}
- LI__cyp2d6_activity2 = {LI__cyp2d6_ac if LI__cyp2d6_allele2 = -1; LI__cyp2d6_a0 if LI__cyp2d6_allele2 = 0; LI__cyp2d6_a1 if LI__cyp2d6_allele2 = 1; LI__cyp2d6_a2 if LI__cyp2d6_allele2 = 2; LI__cyp2d6_a3 if LI__cyp2d6_allele2 = 3; LI__cyp2d6_a4 if LI__cyp2d6_allele2 = 4; LI__cyp2d6_a5 if LI__cyp2d6_allele2 = 5; LI__cyp2d6_a6 if LI__cyp2d6_allele2 = 6; LI__cyp2d6_a7 if LI__cyp2d6_allele2 = 7; LI__cyp2d6_a8 if LI__cyp2d6_allele2 = 8; LI__cyp2d6_a9 if LI__cyp2d6_allele2 = 9; LI__cyp2d6_a10 if LI__cyp2d6_allele2 = 10; LI__cyp2d6_a11 if LI__cyp2d6_allele2 = 11; LI__cyp2d6_a12 if LI__cyp2d6_allele2 = 12; LI__cyp2d6_a13 if LI__cyp2d6_allele2 = 13; LI__cyp2d6_a14 if LI__cyp2d6_allele2 = 14; LI__cyp2d6_a15 if LI__cyp2d6_allele2 = 15; LI__cyp2d6_a16 if LI__cyp2d6_allele2 = 16; LI__cyp2d6_a17 if LI__cyp2d6_allele2 = 17; LI__cyp2d6_a18 if LI__cyp2d6_allele2 = 18; LI__cyp2d6_a19 if LI__cyp2d6_allele2 = 19; LI__cyp2d6_a20 if LI__cyp2d6_allele2 = 20; LI__cyp2d6_a21 if LI__cyp2d6_allele2 = 21; LI__cyp2d6_a22 if LI__cyp2d6_allele2 = 22; LI__cyp2d6_a23 if LI__cyp2d6_allele2 = 23; LI__cyp2d6_a24 if LI__cyp2d6_allele2 = 24; LI__cyp2d6_a25 if LI__cyp2d6_allele2 = 25; LI__cyp2d6_a26 if LI__cyp2d6_allele2 = 26; LI__cyp2d6_a27 if LI__cyp2d6_allele2 = 27; LI__cyp2d6_a28 if LI__cyp2d6_allele2 = 28; LI__cyp2d6_a29 if LI__cyp2d6_allele2 = 29; LI__cyp2d6_a30 if LI__cyp2d6_allele2 = 30; LI__cyp2d6_a31 if LI__cyp2d6_allele2 = 31; LI__cyp2d6_a32 if LI__cyp2d6_allele2 = 32; LI__cyp2d6_a33 if LI__cyp2d6_allele2 = 33; LI__cyp2d6_a34 if LI__cyp2d6_allele2 = 34; LI__cyp2d6_a35 if LI__cyp2d6_allele2 = 35; LI__cyp2d6_a36 if LI__cyp2d6_allele2 = 36; LI__cyp2d6_a37 if LI__cyp2d6_allele2 = 37; LI__cyp2d6_a38 if LI__cyp2d6_allele2 = 38; LI__cyp2d6_a39 if LI__cyp2d6_allele2 = 39; LI__cyp2d6_a40 if LI__cyp2d6_allele2 = 40; LI__cyp2d6_a41 if LI__cyp2d6_allele2 = 41; LI__cyp2d6_a42 if LI__cyp2d6_allele2 = 42; LI__cyp2d6_a43 if LI__cyp2d6_allele2 = 43; LI__cyp2d6_a44 if LI__cyp2d6_allele2 = 44; LI__cyp2d6_a45 if LI__cyp2d6_allele2 = 45; LI__cyp2d6_a46 if LI__cyp2d6_allele2 = 46; LI__cyp2d6_a47 if LI__cyp2d6_allele2 = 47; LI__cyp2d6_a48 if LI__cyp2d6_allele2 = 48; LI__cyp2d6_a49 if LI__cyp2d6_allele2 = 49; LI__cyp2d6_a50 if LI__cyp2d6_allele2 = 50; LI__cyp2d6_a51 if LI__cyp2d6_allele2 = 51; LI__cyp2d6_a52 if LI__cyp2d6_allele2 = 52; LI__cyp2d6_a53 if LI__cyp2d6_allele2 = 53; LI__cyp2d6_a54 if LI__cyp2d6_allele2 = 54; LI__cyp2d6_a55 if LI__cyp2d6_allele2 = 55; LI__cyp2d6_a56 if LI__cyp2d6_allele2 = 56; LI__cyp2d6_a57 if LI__cyp2d6_allele2 = 57; LI__cyp2d6_a58 if LI__cyp2d6_allele2 = 58; LI__cyp2d6_a59 if LI__cyp2d6_allele2 = 59; LI__cyp2d6_a60 if LI__cyp2d6_allele2 = 60; LI__cyp2d6_a61 if LI__cyp2d6_allele2 = 61; LI__cyp2d6_a62 if LI__cyp2d6_allele2 = 62; LI__cyp2d6_a63 if LI__cyp2d6_allele2 = 63; LI__cyp2d6_a64 if LI__cyp2d6_allele2 = 64; LI__cyp2d6_a65 if LI__cyp2d6_allele2 = 65; LI__cyp2d6_a66 if LI__cyp2d6_allele2 = 66; LI__cyp2d6_a67 if LI__cyp2d6_allele2 = 67; LI__cyp2d6_a68 if LI__cyp2d6_allele2 = 68; LI__cyp2d6_a69 if LI__cyp2d6_allele2 = 69; LI__cyp2d6_a70 if LI__cyp2d6_allele2 = 70; LI__cyp2d6_a71 if LI__cyp2d6_allele2 = 71; LI__cyp2d6_a72 if LI__cyp2d6_allele2 = 72; LI__cyp2d6_a73 if LI__cyp2d6_allele2 = 73; LI__cyp2d6_a74 if LI__cyp2d6_allele2 = 74; LI__cyp2d6_a75 if LI__cyp2d6_allele2 = 75; LI__cyp2d6_a76 if LI__cyp2d6_allele2 = 76; LI__cyp2d6_a77 if LI__cyp2d6_allele2 = 77; LI__cyp2d6_a78 if LI__cyp2d6_allele2 = 78; LI__cyp2d6_a79 if LI__cyp2d6_allele2 = 79; LI__cyp2d6_a80 if LI__cyp2d6_allele2 = 80; LI__cyp2d6_a81 if LI__cyp2d6_allele2 = 81; LI__cyp2d6_a82 if LI__cyp2d6_allele2 = 82; LI__cyp2d6_a83 if LI__cyp2d6_allele2 = 83; LI__cyp2d6_a84 if LI__cyp2d6_allele2 = 84; otherwise LI__cyp2d6_ac}
- LI__cyp2d6_activity = LI__cyp2d6_activity1 + LI__cyp2d6_activity2

Parameters
BW (body weight [kg]) = 75 kg; HEIGHT (height [cm]) = 170 cm; HR (heart rate [1/min]) = 70 1/min; HRrest (heart rate [1/min]) = 70 1/min; COBW (cardiac output per bodyweight [ml/s/kg]) = 1.548 ml/s/kg; COHRI (increase of cardiac output per heartbeat [ml/min*min]) = 150 ml; Fblood (blood fraction of organ volume) = 0.02; HCT (hematocrit) = 0.51; FVgu (gut fractional tissue volume) = 0.0171 l/kg; FVki (kidney fractional tissue volume) = 0.0044 l/kg; FVli (liver fractional tissue volume) = 0.021 l/kg; FVlu (lung fractional tissue volume) = 0.0076 l/kg
FVsp (spleen fractional tissue volume) = 0.0026 l/kg; FVpa (pancreas fractional tissue volume) = 0.01 l/kg; FVve (venous fractional tissue volume) = 0.0514 l/kg; FVar (arterial fractional tissue volume) = 0.0257 l/kg; FVpo (portal fractional tissue volume) = 0.001 l/kg; FVhv (hepatic venous fractional tissue volume) = 0.001 l/kg; FQgu (gut fractional tissue blood flow) = 0.146; FQki (kidney fractional tissue blood flow) = 0.19; FQh (hepatic (venous side) fractional tissue blood flow) = 0.215; FQlu (lung fractional tissue blood flow) = 1; FQsp (spleen fractional tissue blood flow) = 0.017; FQpa (pancreas fractional tissue blood flow) = 0.017
conversion_min_per_day (Conversion factor min to hours) = 1440 min/day; DEXCYP3A4_Vmax (Vmax CYP3A4 DEX) = 1e-05 mmole/min/liter; DEXCYP3A4_Km_dex (Km CYP3A4 DEX) = 286 mmole/liter; Mr_dex (Molecular weight dex [g/mole]) = 271.404 g/mole; fup_dex (fraction unbound in plasma dex) = 1; BP_dex (blood to plasma ratio dex) = 1; IVDOSE_dex (IV bolus dose dex [mg]) = 0 mg; ti_dex (injection time dex [s]) = 10 second; Ri_dex (Ri [mg/min] rate of infusion dex) = 0 mg/min; cum_dose_dex (Cumulative dose due to infusion dex) = 0 mg; PODOSE_dex (oral dose dex [mg]) = 0 mg; GUTDOSE_dex (dose dissolved in gut dex [mg]) = 0 mg
Ka_dis_dex (Ka_dis [1/hr] dissolution dex) = 0.160126 1/hr; Ka_abs_dex (Ka_abs [1/hr] absorption dex) = 46.9867 1/hr; F_dex (fraction absorbed dex) = 0.55; Mr_dor (Molecular weight dor [g/mole]) = 257.371 g/mole; fup_dor (fraction unbound in plasma dor) = 1; BP_dor (blood to plasma ratio dor) = 1; KI__DEXEX_k (DEX urinary excretion rate) = 0.017 1/min; KI__DOREX_k (DOR urinary excretion rate) = 0.14 1/min; LI__cyp2d6_a0 (*1 activity) = 1; LI__cyp2d6_a1 (*10 activity) = 0.25; LI__cyp2d6_a2 (*100 activity) = 0; LI__cyp2d6_a3 (*101 activity) = 0
LI__cyp2d6_a4 (*10x2 activity) = 0.5; LI__cyp2d6_a5 (*11 activity) = 0; LI__cyp2d6_a6 (*114 activity) = 0; LI__cyp2d6_a7 (*12 activity) = 0; LI__cyp2d6_a8 (*120 activity) = 0; LI__cyp2d6_a9 (*124 activity) = 0; LI__cyp2d6_a10 (*129 activity) = 0; LI__cyp2d6_a11 (*13 activity) = 0; LI__cyp2d6_a12 (*14 activity) = 0.5; LI__cyp2d6_a13 (*15 activity) = 0; LI__cyp2d6_a14 (*17 activity) = 0.5; LI__cyp2d6_a15 (*17x2 activity) = 1
LI__cyp2d6_a16 (*18 activity) = 0; LI__cyp2d6_a17 (*19 activity) = 0; LI__cyp2d6_a18 (*1x2 activity) = 2; LI__cyp2d6_a19 (*1x3 activity) = 3; LI__cyp2d6_a20 (*1x4 activity) = 4; LI__cyp2d6_a21 (*1x5 activity) = 5; LI__cyp2d6_a22 (*1x6 activity) = 6; LI__cyp2d6_a23 (*2 activity) = 1; LI__cyp2d6_a24 (*20 activity) = 0; LI__cyp2d6_a25 (*21 activity) = 0; LI__cyp2d6_a26 (*27 activity) = 1; LI__cyp2d6_a27 (*29 activity) = 0.5
LI__cyp2d6_a28 (*29x2 activity) = 1; LI__cyp2d6_a29 (*2x2 activity) = 2; LI__cyp2d6_a30 (*2x3 activity) = 3; LI__cyp2d6_a31 (*2x4 activity) = 4; LI__cyp2d6_a32 (*2x5 activity) = 5; LI__cyp2d6_a33 (*2x6 activity) = 6; LI__cyp2d6_a34 (*3 activity) = 0; LI__cyp2d6_a35 (*31 activity) = 0; LI__cyp2d6_a36 (*33 activity) = 1; LI__cyp2d6_a37 (*34 activity) = 1; LI__cyp2d6_a38 (*35 activity) = 1; LI__cyp2d6_a39 (*35x2 activity) = 2
LI__cyp2d6_a40 (*36 activity) = 0; LI__cyp2d6_a41 (*36x2 activity) = 0; LI__cyp2d6_a42 (*38 activity) = 0; LI__cyp2d6_a43 (*39 activity) = 1; LI__cyp2d6_a44 (*3x2 activity) = 0; LI__cyp2d6_a45 (*4 activity) = 0; LI__cyp2d6_a46 (*40 activity) = 0; LI__cyp2d6_a47 (*41 activity) = 0.5; LI__cyp2d6_a48 (*41x2 activity) = 1; LI__cyp2d6_a49 (*41x3 activity) = 1.5; LI__cyp2d6_a50 (*42 activity) = 0; LI__cyp2d6_a51 (*44 activity) = 0
LI__cyp2d6_a52 (*45 activity) = 1; LI__cyp2d6_a53 (*45x2 activity) = 2; LI__cyp2d6_a54 (*46 activity) = 1; LI__cyp2d6_a55 (*47 activity) = 0; LI__cyp2d6_a56 (*48 activity) = 1; LI__cyp2d6_a57 (*49 activity) = 0.5; LI__cyp2d6_a58 (*4x2 activity) = 0; LI__cyp2d6_a59 (*4x3 activity) = 0; LI__cyp2d6_a60 (*4x4 activity) = 0; LI__cyp2d6_a61 (*4x5 activity) = 0; LI__cyp2d6_a62 (*5 activity) = 0; LI__cyp2d6_a63 (*50 activity) = 0.5
LI__cyp2d6_a64 (*51 activity) = 0; LI__cyp2d6_a65 (*53 activity) = 1; LI__cyp2d6_a66 (*54 activity) = 0.5; LI__cyp2d6_a67 (*55 activity) = 0.5; LI__cyp2d6_a68 (*56 activity) = 0; LI__cyp2d6_a69 (*57 activity) = 0; LI__cyp2d6_a70 (*59 activity) = 0.5; LI__cyp2d6_a71 (*6 activity) = 0; LI__cyp2d6_a72 (*60 activity) = 0; LI__cyp2d6_a73 (*62 activity) = 0; LI__cyp2d6_a74 (*68 activity) = 0; LI__cyp2d6_a75 (*69 activity) = 0
LI__cyp2d6_a76 (*6x2 activity) = 0; LI__cyp2d6_a77 (*7 activity) = 0; LI__cyp2d6_a78 (*8 activity) = 0; LI__cyp2d6_a79 (*81 activity) = 0; LI__cyp2d6_a80 (*9 activity) = 0.5; LI__cyp2d6_a81 (*92 activity) = 0; LI__cyp2d6_a82 (*96 activity) = 0; LI__cyp2d6_a83 (*99 activity) = 0; LI__cyp2d6_a84 (*9x2 activity) = 1; LI__cyp2d6_ac (custom allele activity) = 1; LI__cyp2d6_allele1 (allele 1) = 0; LI__cyp2d6_allele2 (allele 2) = 0
LI__DEXCYP3A4_Km_dex_dor (DEX CYP3A4 Km of minor pathway for DOR formation.) = 0.157 mmole/liter; LI__DEXCYP3A4_Vmax_dor (DEX CYP3A4 Vmax minor pathway for DOR formation.) = 1 mmole/min/liter; LI__DEXCYP2D6_Vmax (DEX CYP2D6 Vmax) = 1 mmole/min/liter; LI__DEXCYP2D6_Km_dex (DEX CYP2D6 Km) = 0.00389 mmole/liter; LI__DEXCYP2D6_Ki_qui (DEX CYP2D6 Ki quinidine) = 0.0001 mmole/liter; LI__DEXCYP3A4_activity (scaling factor CYP3A4 activity) = 1; LI__DEXIM_f (scaling factor of DEX import) = 100; LI__DEXIM_Km_dex (Km DEX import) = 0.1 mmole/liter; LI__DOREX_f (scaling factor of DOR export) = 100; LI__DOREX_Km_dor (Km DOR export) = 0.1 mmole/liter; GU__DEXEX_f (scaling factor DEX export relative to metabolic reactions) = 390; GU__DEXEX_Km_dex (DEX export Km) = 0.1 mmole/liter
GU__DEXCYP3A4_activity (DEXCYP3A4 activity) = 1